MNXR106033: Major Facilitator(MFS)

Reaction: (R)-3-hydroxybutanoate (MNXM1104965) [side 1] + butanoate (MNXM458) [side 2] = (R)-3-hydroxybutanoate (MNXM1104965) [side 2] + butanoate (MNXM458) [side 1]
Mass and charge balanced. Transport between compartments.
Compounds:
- (R)-3-hydroxybutanoate (MNXM1104965; chebi:10983), C4H7O3, charge -1, SMILES C[C@@H](O)CC(=O)[O-]
- butanoate (MNXM458; chebi:17968), C4H7O2, charge -1, SMILES CCCC(=O)[O-]
EC numbers: 2.A.1.13.1

The same reaction in each source database:
- BiGG r2131 (Major Facilitator(MFS)): Butyrate (n-C4:0) [cytosol] + (R)-3-Hydroxybutanoate [extracellular] = Butyrate (n-C4:0) [extracellular] + (R)-3-Hydroxybutanoate [cytosol]
- VMH r2131: (R)-3-hydroxybutyrate [cytosol] + Butyrate [extracellular] => (R)-3-hydroxybutyrate [extracellular] + Butyrate [cytosol]
